Organism: Homo sapiens
Source: UniProt tissue, tissue

Members (2):
CYP3A4, LIPG

Category: Corpus luteum of the ovary